dioxotetrahydropyrimidine phosphoribosyltransferase
EC 2.4.2.20
Class: Transferases > Glycosyltransferases > Pentosyltransferases
Systematic name: 2,4-dioxotetrahydropyrimidine-D-ribonucleotide:diphosphate phospho-alpha-D-ribosyltransferase
Also called: dioxotetrahydropyrimidine-ribonucleotide pyrophosphorylase; dioxotetrahydropyrimidine phosphoribosyl transferase; dioxotetrahydropyrimidine ribonucleotide pyrophosphorylase; 2,4-dioxotetrahydropyrimidine-nucleotide:diphosphate phospho-alpha-D-ribosyltransferase

[Reaction]
a 2,4-dioxotetrahydropyrimidine D-ribonucleotide + diphosphate = a 2,4-dioxotetrahydropyrimidine + 5-phospho-alpha-D-ribose 1-diphosphate

[Reactions in KEGG]
2,4-Dioxotetrahydropyrimidine D-ribonucleotide + Diphosphate <=> 5,6-Dihydrouracil + 5-Phospho-alpha-D-ribose 1-diphosphate (R04346)

[Substrates]
2,4-dioxotetrahydropyrimidine D-ribonucleotide; diphosphate

[Products]
2,4-dioxotetrahydropyrimidine; 5-phospho-alpha-D-ribose 1-diphosphate

[Comment]
Acts (in the reverse direction) on uracil and other pyrimidines and pteridines containing a 2,4-diketo structure.

[History]
EC 2.4.2.20 created 1972

[References]
HATFIELD D and WYNGAARDEN JB. 3-RIBOSYLPURINES. I. SYNTHESIS OF (3-RIBOSYLURIC ACID) 5'-PHOSPHATE AND (3-RIBOSYLXANTHINE) 5'-PHOSPHATE BY A PYRIMIDINE RIBONUCLEOTIDE PYROPHOSPHORYLASE OF BEEF ERYTHROCYTES. J Biol Chem 239:2580-6 (1964) PMID:14235538
